Possible Homo sapiens genes, matched automatically to the figure's text: TFPI, F2, F10, F9, VWF, F8, F12, C3, PC, APC, A2M, FH, CS, C5, CR2, CPB2, CD59
Possible Mus musculus genes, matched automatically to the figure's text: Tag, Tfpi, F2, F10, F9, Vwf, F8, F12, cla, fd, C3, C4bp, Ps, pc, pn, Apc, A2m, tm, Par1, am, fh, cri, Cs, Cr2, Cpb2

Caption: KEGG pathway diagram depicting complement and coagulation cascades. CSR and age-related upregulated proteins are colored red
Paper: Chronic sleep restriction activates complement and coagulation cascades: a molecular link to accelerated brain aging. Pawan K. Jha, et al. NPJ Biol Timing Sleep. 2026;3(NA). PMC12912444, F5
Pathway figure: CSR and age-mediated effects on complement and coagulation cascades
